# Lucanthone
KEGG compound C11715

[Properties]
  Formula: C20H24N2OS
  Exact mass: 340.1609
  Mol weight: 340.48

[Cross-references]
  CAS: 479-50-5
  PubChem: 13880
  ChEBI: 51052
  NIKKAJI: J1.540G
